Carbon monoxide-induced phenotypic switch of macrophages
Therapeutic Potential of Carbon Monoxide (CO) and Hydrogen Sulfide (H2S) in Hemolytic and Hemorrhagic Vascular Disorders—Interaction between the Heme Oxygenase and H2S-Producing Systems. Tamás Gáll, et al. Int J Mol Sci. 2021 Jan;22(1):47. PMC7793096, F3

Carbon monoxide-induced phenotypic switch of macrophages. Carbon monoxide (CO), released during heme catabolism or CO-releasing molecules (CORMs), modulates macrophage matobolism and phenotype. Pro-resolving (M2) macrophages are dependnet on oxidative phosphorylation, while pro-inflammatory (M1) macrophages rely on glycolysis (Warburg effect) and hypoxia-inducible factor-1α-dependent glyolytic gene expressions, supporting inflammatory cytokine expressions. Mox macrophages, which are formed in atherosclerotic plaques by oxidized LDL, are characterized by the transient repression of glycolysis and inflammatory cytokine expression; however, these cells metabolize glucose via the pentose phosphate pathway (PPP), supporting their increased gluathion synthesis and nuclear factor erythroid 2-related factor 2 (Nrf2)-related antioxidant gene expression. Intrestingly, CO inhibits the phenotypic switch towards the pro-inflammatory phenotype triggered by lipopolysaccharide (LPS) and facilitates pro-resolving macrophage formation by inducing peroxisome proliferator-activated receptor gamma (PPARγ). Recently, the heme oxygenase/CO pathway has been suggested to activate PPP, which might be implicated in heme detoxication by macrophages. IL-1β: interleukin-1β; GSH: glutathione; IL-10: interleukin-10; TNF-α: tumor necrosis factor-α; PPARγ: peroxisome proliferator-activated receptor-γ; LPS: lipopolysaccharide; ?: currently unrevealed mediators; ↑: increase.

Automatic matches of the figure's words to Homo sapiens gene names (unchecked): IL10, CD80, CD86
Automatic matches of the figure's words to Mus musculus gene names (unchecked): Il1, Il10, Cd80, Cd86, Il1b
